MNXR184526: lipid IVA palmitoyltransferase

Reaction: 2-Acylglycero-Phosphocholines (MNXM478419) + lipid IIB (MNXM728873) = lipid IIA (MNXM727330) + a 1-hexadecanoyl-2-acyl-sn-glycero-3-phosphocholine (MNXM727588)
Not balanced or not checked.
Compounds:
- 2-Acylglycero-Phosphocholines (MNXM478419; seedM:cpd21856), C9H19NO7P*, charge 0, SMILES [*]C(=O)O[C@H](CO)COP(=O)([O-])OCC[N+](C)(C)C
- lipid IIB (MNXM728873; metacycM:CPD-17524), C89H167N3O27P2, charge -2, SMILES CCCCCCCCCCCCCCCC(=O)O[C@H](CCCCCCCCCCC)CC(=O)N[C@H]1[C@@H](OP(=O)([O-])[O-])O[C@H](CO[C@@H]2O[C@H](CO)[C@@H](OP(=O)([O-])O[C@H]3OC[C@H]([NH3+])[C@H](O)[C@H]3O)[C@H](OC(=O)C[C@H](O)CCCCCCCCCCC)[C@H]2NC(=O)C[C@H](O)CCCCCCCCCCC)[C@@H](O)[C@@H]1OC(=O)C[C@H](O)CCCCCCCCCCC
- lipid IIA (MNXM727330; metacycM:CPD-13350), C73H137N3O26P2, charge -2, SMILES CCCCCCCCCCC[C@@H](O)CC(=O)N[C@H]1[C@H](OC[C@H]2O[C@H](OP(=O)([O-])[O-])[C@H](NC(=O)C[C@H](O)CCCCCCCCCCC)[C@@H](OC(=O)C[C@H](O)CCCCCCCCCCC)[C@@H]2O)O[C@H](CO)[C@@H](OP(=O)([O-])O[C@H]2OC[C@H]([NH3+])[C@H](O)[C@H]2O)[C@@H]1OC(=O)C[C@H](O)CCCCCCCCCCC
- a 1-hexadecanoyl-2-acyl-sn-glycero-3-phosphocholine (MNXM727588; chebi:77369), C25H49NO8P*, charge 0, SMILES [*]C(=O)O[C@H](COC(=O)CCCCCCCCCCCCCCC)COP(=O)([O-])OCC[N+](C)(C)C
EC numbers: 2.3.1.251 (lipid IVA palmitoyltransferase)

The same reaction in each source database:
- ModelSEED rxn42289: Lipid IIA + CPD-17523 = 2-Acylglycero-Phosphocholines + lipid IIB
